Ortholog: 23S rRNA (adenine2030-N6)-methyltransferase
KEGG ortholog K07115
Symbol: rlmJ
EC: 2.1.1.266

Functional classification
KEGG Orthology (KO) > Brite Hierarchies > Protein families: genetic information processing > Ribosome biogenesis
Enzymes > 2. Transferases > 2.1  Transferring one-carbon groups > 2.1.1  Methyltransferases > 2.1.1.266  23S rRNA (adenine2030-N6)-methyltransferase
Ribosome biogenesis > Prokaryotic type > rRNA modification factors > 23S rRNA modification factors

Genes in model organisms
Escherichia coli K-12 MG1655: rlmJ
Pseudomonas aeruginosa PAO1: PA5019

Cross-references
COG: COG2961
GO: 0036307

References
Golovina AY et al. The last rRNA methyltransferase of E. coli revealed: the yhiR gene encodes adenine-N6 methyltransferase specific for modification of A2030 of 23S ribosomal RNA. RNA 18:1725-34 (2012) doi:10.1261/rna.034207.112
